MNXR179056: TRANS-RXNAVI-27988.ce.brachyexp.TTP_TTP

Reaction: PMF [side 1] + dTTP [side 1] = PMF [side 2] + dTTP [side 2]
Mass and charge balanced. Transport between compartments.

The same reaction in each source database:
- ModelSEED rxn29871 (TRANS-RXNAVI-27988.ce.brachyexp.TTP_TTP): H+ [outside] + TTP [outside] = H+ [inside] + TTP [inside]
